C25, C25 diether lipid (cpd23433) in ModelSEED biochemistry

formula C59H98O11P, charge -1, mass 1014.0; SMILES CC(C)=CCC/C(C)=C/CC/C(C)=C/CC/C(C)=C/CC/C(C)=C/COC[C@@H](COP(=O)([O-])O[C@@H]1[C@H](O)[C@H](O)[C@@H](O)[C@H](O)[C@H]1O)OC/C=C(\C)CC/C=C(\C)CC/C=C(\C)CC/C=C(\C)CCC=C(C)C; InChIKey JKMINFBFTJOCQS-DPGYJJBXSA-M

Synonyms: (difarnesylgeranyl)glyceryl-phosphoinositol; 2,3-bis-O-geranylfarnesyl-sn-glycero-1-phospho-1'-myo-inositol; C25-C25 archaetidylinositol; C25-C25 ether lipid; unsaturated C25, C25 diether lipid; unsaturated C25-C25 archaetidylinositol; unsaturated C25-C25 ether lipid; unsaturated C25,25 archaetidylinositol

MetaCyc CPD-12456

Formed in:
- H2O [inside] + ATP [inside] + C25, C25 diether lipid [inside] => ADP [inside] + Phosphate [inside] + H+ [inside] + C25, C25 diether lipid [outside] (rxn18197, EC 3.6.3.1)